Metabolic reprogramming drives MASLD progression
The role of metabolic reprogramming in liver cancer and its clinical perspectives. Mengxiao Lu, et al. Front Oncol. 2024;14(NA). PMC11602425, F3

Metabolic reprogramming drives MASLD progression. In MASLD and its more advanced form, MASH, lipid toxicity and insulin resistance create a microenvironment conducive to HCC development. Activation of both innate and adaptive immune responses, along with cytokine release and CD8+ T cell infiltration, promotes the expression of genes associated with cell proliferation, migration, and survival. Key regulatory molecules such as SOCS3 and PTEN are downregulated, failing to inhibit oncogenic signaling pathways in liver cancer. A high-fat diet and excessive carbohydrate intake exacerbate pro-inflammatory cytokine profiles and increase DNL in the liver, promoting lipid peroxidation and ultimately leading to cirrhosis and liver cancer

Text mining of the figure suggests these Homo sapiens genes: STAT3, NLRP3, PNPLA3, TERT, CXCL16, CXCL11, MTOR
